Reaction: 1-Deoxy-D-xylulose 5-phosphate + 3-Amino-2-oxopropyl phosphate <-> Phosphate + 2 H2O + Pyridoxine phosphate (SABIO-RK)